UBE2J2 (ubiquitin-conjugating enzyme E2, J2)
Signalling relations curated in SPIKE. Organism: Homo sapiens.

Upstream: UBA1 regulates (effect not stated) UBE2J2. Extracted automatically from Kegg XML filespath:hsa05020
Interacts with: PDE4DIP (Y2H) [PMID 19549727]